Reaction: 2,5-diformylfuran (MNXM145722) + H2O (WATER) = 2-(dihydroxymethyl)-5-formylfuran (MNXM145725)
Mass and charge balanced.

The same reaction in each source database:
- KEGG: Furan-2,5-dicarbaldehyde + H2O <=> 5-(Dihydroxymethyl)furan-2-carbaldehyde
- MetaCyc: furan-2,5-dicarbaldehyde + H2O => 5-(dihydroxymethyl)furan-2-carbaldehyde
- Rhea: 2,5-diformylfuran + H2O = 2-(dihydroxymethyl)-5-formylfuran
- ModelSEED: H2O + 2,5-diformylfuran = 5-(dihydroxymethyl)furan-2-carbaldehyde

Names: 5-(hydroxymethyl)furfural oxidase
EC numbers: 1.1.3.47 (5-(hydroxymethyl)furfural oxidase)
Source identifiers: KEGG R10854, MetaCyc RXN-15852, Rhea 43508, ModelSEED rxn45844
MetaNetX MNXR114168
